Organism: Homo sapiens

Regulation collected from pathway and interaction resources:
- AR (Androgen receptor) regulates transcription of [this gene product] [HTRIdb; PMID 20610535]

Intercellular roles and location: intracellular

Target: ZNF556
Identifier: Q9HAH1
Protein name: Zinc finger protein 556